iYali: Atrazine degradation
Organism: Yarrowia lipolytica
2 reactions and 3 genes.

1. urea carboxylase (y001075), EC 3.5.1.54, 6.3.4.6
   ATP + bicarbonate + urea => ADP + H+ + phosphate + urea-1-carboxylic acid  (cytoplasm)
   Genes: YALI0B14619g or YALI0E07271g or YALI0E35156g
   KEGG R00774

2. allophanate hydrolase (y000191), EC 3.5.1.54, 6.3.4.6
   3 H+ + H2O + urea-1-carboxylic acid => 2 ammonium + 2 carbon dioxide  (cytoplasm)
   Genes: YALI0B14619g or YALI0E07271g or YALI0E35156g